# D-Alanine metabolism (PW000768, pae00473)

Organism: Pseudomonas aeruginosa PAO1
Source: PAMDB

## Proteins
Alanine racemase, biosynthetic (alr, PA4930); Alanine racemase, catabolic (dadX, PA5302); D-alanine--D-alanine ligase A (ddlA, PA4201); D-alanine--D-alanine ligase B (ddlB, PA4410); D-amino acid dehydrogenase small subunit (dadA, PA5304); Murein tetrapeptide carboxypeptidase (ldcA, PA1818)

## Metabolites
1,6-Anhydrous-N-Acetylmuramyl-tetrapeptide; 1,6-Anhydrous-N-Acetylmuramyl-tripeptide; ADP; Adenosine triphosphate; Ammonium; D-Alanine; D-Alanyl-D-alanine; L-Alanine; Phosphate; Pyruvic acid; Water